feruloyl-CoA hydratase/lyase
Rhea reaction RHEA:62412

Enzyme classification: EC 4.1.2.61, feruloyl-CoA hydratase/lyase
Equation: (E)-feruloyl-CoA + H2O = vanillin + acetyl-CoA
Left side:
- (E)-feruloyl-CoA [trans-feruloyl-CoA(4−)]: CHEBI:87305; formula C31H40N7O19P3S, charge -4; SMILES COc1cc(/C=C/C(=O)SCCNC(=O)CCNC(=O)[C@H](O)C(C)(C)COP(=O)([O-])OP(=O)([O-])OC[C@H]2O[C@@H](n3cnc4c(N)ncnc43)[C@H](O)[C@@H]2OP(=O)([O-])[O-])ccc1O
- H2O [water]: CHEBI:15377; formula H2O, charge 0; SMILES O
Right side:
- vanillin: CHEBI:18346; formula C8H8O3, charge 0; SMILES COc1cc(C=O)ccc1O
- acetyl-CoA [acetyl-CoA(4−)]: CHEBI:57288; formula C23H34N7O17P3S, charge -4; SMILES CC(=O)SCCNC(=O)CCNC(=O)[C@H](O)C(C)(C)COP(=O)([O-])OP(=O)([O-])OC[C@H]1O[C@@H](n2cnc3c(N)ncnc32)[C@H](O)[C@@H]1OP(=O)([O-])[O-]
Reaction SMILES (left to right): COC1=C(O)C=CC(/C=C/C(=O)SCCNC(=O)CCNC(=O)[C@H](O)C(C)(C)COP(=O)([O-])OP(=O)([O-])OC[C@H]2O[C@@H](N3C=NC4=C3N=CN=C4N)[C@H](O)[C@@H]2OP(=O)([O-])[O-])=C1.[H]O[H]>>[H]C(=O)C1=CC(OC)=C(O)C=C1.CC(=O)SCCNC(=O)CCNC(=O)[C@H](O)C(C)(C)COP(=O)([O-])OP(=O)([O-])OC[C@H]1O[C@@H](N2C=NC3=C2N=CN=C3N)[C@H](O)[C@@H]1OP(=O)([O-])[O-]
Status: approved, chemically balanced.
Gene Ontology function: GO:0050547 feruloyl-CoA hydratase/lyase activity
Cross-references: MetaCyc RXN-21004; KEGG R12566
Comment: Multi-step reaction: RHEA:14517 and RHEA:18725

Enzymes curated in Swiss-Prot (1 proteins, 1 organisms):
- Pseudomonas fluorescens: Hydroxycinnamoyl-CoA hydratase-lyase (O69762; physiological direction left-to-right; experimental; PMID:10222033, PMID:9461612)

Literature: PMID:10222033, PMID:10543794, PMID:23840666, PMID:6870241, PMID:18479250, PMID:9611814, PMID:9461612
